Phenylmethylsulfonyl Fluoride
Telescopium telescopium, Comparative Toxicogenomics Database, MeSH D010664

Effects on cell and tissue processes:
- Phenylmethylsulfonyl Fluoride results in decreased xenobiotic metabolic process, in Bodily Secretions (PMID 26034680)
- [Phenylmethylsulfonyl Fluoride results in decreased xenobiotic metabolic process] which results in increased acetylation of 4-Aminobenzoic Acid, in Bodily Secretions (PMID 26034680)
